Organism: Homo sapiens
Source: DisGeNet, disease

Members (4):
- CHRNA4, CHRNB2, KCNT1, SLC4A10

Category: Epilepsy, Anterior Fronto-Polar